# PdxW - Streptomycetaceae

Organism: Streptomycetaceae
Source: RegPrecise 3
Regulator type: Transcription factor
Genomes: Streptomyces coelicolor A3(2) (2 genes); Streptomyces avermitilis MA-4680 (3 genes); Streptomyces griseus subsp. griseus NBRC 13350 (2 genes); Streptomyces scabiei 87.22 (2 genes)
Most common sites: ATTGCACTAGTGCATA, TTTGTGCTAGGAGAGT, ACTCTCCTAGCACAAA, TATGCACTAGTGCAAT, TATGTATTGATACATA, ATTGTATTAGTGCATA

Regulated gene orthologs, most conserved first:
- pdxW (Predicted transcriptional regulator of pyridoxine metabolism, GntR/MocR family): 4 of 4 genomes (SCO1360, SAV_6971, SGR_6172, SCAB_76461)
- pdxO (Pyridoxamine 5'-phosphate oxidase-related, FMN-binding): 4 of 4 genomes (SCO1361, SAV_6999, SGR_6171, SCAB_76451)

Biological process: Pyridoxine/pyridoxal homeostasis
Regulator family: GntR/MocR
